MNXR135934: phosphatidylglycerol phosphate phosphatase (periplasm, n-C14:0)

Reaction: Phosphatidylglycerol ditetradecanoyl + phosphate = Phosphatidylglycerophosphate (ditetradecanoyl, n-C14:0) + H2O
Not balanced or not checked.
Compounds:
- Phosphatidylglycerol ditetradecanoyl (MNXM145672; seedM:cpd15536)
- phosphate (MNXM9; chebi:43474), HO4P, charge -2, SMILES [H]OP(=O)([O-])[O-]
- Phosphatidylglycerophosphate (ditetradecanoyl, n-C14:0) (MNXM5272; biggM:pgp140), C34H66O13P2, charge -2, SMILES CCCCCCCCCCCCCC(=O)OCC(COP(=O)([O-])OCC(O)COP(=O)([O-])O)OC(=O)CCCCCCCCCCCCC
- H2O (WATER; mnx:WATER), H2O, charge 0, SMILES [H]O[H]
EC numbers: 3.1.3.27 (phosphatidylglycerophosphatase)

The same reaction in each source database:
- ModelSEED rxn09102 (phosphatidylglycerol phosphate phosphatase (periplasm, n-C14:0); PGPP140pp; phosphatidylglycerol phosphate phosphatase (n-C14:0)): H2O + Phosphatidylglycerophosphate ditetradecanoyl = Phosphate + H+ + Phosphatidylglycerol ditetradecanoyl
- ModelSEED rxn39054 (phosphatidylglycerol phosphate phosphatase (n-C14:0); PGPP140): H2O + Phosphatidylglycerophosphate ditetradecanoyl = Phosphate + H+ + Phosphatidylglycerol ditetradecanoyl
